Kinetic measurements of one enzymatic reaction
Escherichia coli: beta-galactosidase (EC 3.2.1.23), lacZ (P00722). Source: His-357 of beta-galactosidase (Escherichia coli) interacts with the C3 hydroxyl in the transition state and helps to mediate catalysis (PMID 9665715).
  forward direction
  forward direction; pH 7, 25 °C; kcat/Km(2,3-Dinitrophenyl-beta-D-galactopyranoside) 7.93e+06 M^-1 s^-1, kcat 1190 s^-1, Km(2,3-Dinitrophenyl-beta-D-galactopyranoside) 0.00015 M

Reaction: H2O + 2,3-Dinitrophenyl-beta-D-galactopyranoside <-> beta-D-Galactose + 2,3-Dinitrophenol (SABIO-RK)
MetaNetX Reaction: MNXR132160